YTHDF2: innate immunity interactions
Curated in InnateDB. Organism: Homo sapiens.

BMI1 interacts with YTHDF2 (physical association). coimmunoprecipitation, epithelial cell, prostate gland, PMID 24457600; affinity chromatography technology, PMID 24457600
EGR1 interacts with YTHDF2 (physical association; YTHDF2 dna). chromatin immunoprecipitation assay, prostate cancer cell line, PMID 19032775
RNF2 interacts with YTHDF2 (physical association). anti bait coimmunoprecipitation, epithelial cell, prostate gland, PMID 24457600; affinity chromatography technology, PMID 24457600
SMAD3 interacts with YTHDF2 (physical association). tandem affinity purification, keratinocyte, keratinocyte cell line, PMID 18729074; affinity chromatography technology, PMID 18729074